MVK, mevalonate kinase (Macaca mulatta)
=======================================

Lipid-related gene in the LIPID MAPS Proteome Database (LMP014388). Gene ID 707645. UniProt F7HGV8, F6UC44.

Alternate names: mevalonate kinase;
Map Location: chromosome:11
Similarity: Belongs to the GHMP kinase family.
KEGG pathways: C5 isoprenoid biosynthesis, mevalonate pathway; Metabolic pathways; Peroxisome; Terpenoid backbone biosynthesis
GO function: ATP binding (IEA); mevalonate kinase activity (IEA)
GO process: isoprenoid biosynthetic process (IEA)
GO component: cytoplasm (IEA)
Domains: GHMP kinase N-terminal domain; GHMP kinase, C-terminal domain; Mevalonate kinase; Mevalonate/galactokinase; Ribosomal protein S5 domain 2-type fold; Ribosomal protein S5 domain 2-type fold, subgroup